PIP: pathway-derived functional interactions
Reactome functional interaction network. Organism: Homo sapiens.

- PIP is functionally linked, without direction, to [same complex, shared input] AZGP1.